Candidate Homo sapiens genes, from OCR of the figure and alias matching: STAT3, ATG2B, MTOR, HOTAIR, PTPN18, PDK1, PTEN, CCDC26, IGF1R, MST1, LATS1, LATS2, MDM2, BAX, KIT

Caption: The four main mechanisms showing how ncRNAs work in the drug resistance of GIST. In GISTs, ncRNAs regulate the process of drug resistance mainly in the five mechanisms: OXPHOS (with purple background), autophagy (with green background), apoptosis (with orange background), drug target changes (with blue background) and activation of significant signaling pathways (with pink background). For the regulation of OXPHOS, the ncRNA regulate the Complex II on the inner membrane of mitochondrion. NcRNAs also play pivotal roles in the formation of autophagosome, thus modifying the resistance-induced autophagy. The signaling pathway of apoptosis are displayed and the ncRNAs involving in this process are shown, too. The figure in the lower right corner exhibits the transmembrane structure of KIT and the regulation of ncRNAs on KIT. Furthermore, the figures in the lower left corner show the main signaling pathways (PTEN/PI3K/AKT, JAK/STAT3, PTPN18/pFAK and RASSF1A/Hippo pathway), which are the targets of ncRNAs in the resistance. MiRNAs are distinguished from lncRNA by the different shapes. Activating signals from the receptor on the membrane are shown as the blue wave-like arrow. The red arrow represents the stimulatory modification between the proteins, and the blue “T” symbol shows the inhibitory modification.
Paper: Noncoding RNAs in Drug Resistance of Gastrointestinal Stromal Tumor. Jiehan Li, et al. Front Cell Dev Biol. 2022;10:808591. PMC8841737, F2
Pathway figure: Noncoding RNAs in Drug Resistance of Gastrointestinal Stromal Tumor
